Pathway figure: Regulatory Role of microRNAs Targeting the Transcription Co-Factor ZNF521 in Normal Tissues and Cancers
Paper: Regulatory Role of microRNAs Targeting the Transcription Co-Factor ZNF521 in Normal Tissues and Cancers. Emanuela Chiarella, et al. Int J Mol Sci. 2021 Aug;22(16):8461. PMC8395128, F3
Possible Homo sapiens genes, matched automatically to the figure's text: ZNF521, NDUFA13, MIR802, RUNX2

Caption: Molecular mechanisms by which ZNF521 promotes carcinoma progression in HCC (hepatocellular carcinomas). PI3K/AKT (Phosphatidylinositol-3-Kinase and Protein Kinase B); P-AKT (Phospho-Protein kinase B (PKB)). Black arrow indicates genes or miRNAs up or down regulated in HCC; blue arrow indicates the effects on cellular proliferation, colony formation and cellular viability in HCC sustained by miR-802 dysregulation or ZNF521 and RUNX2 gene expression impairment; red arrow indicates the pathway involved in HCC; blue curve arrow indicates the cellular effects produced by alterated genes or miRNAs expression; the arrow with red cross indicates the block in cellular proliferation by P-AKT.
